Reaction: UDP + oleanolate-3-beta-D-glucuronoside-(3,1)-galactoside-(4,1)-glucoside + H(+) = UDP-alpha-D-glucose + oleanolate 3-beta-D-glucuronoside-(3,1)-galactoside
Mass and charge balanced.
Compounds:
- UDP (MNXM1102128; chebi:58223), C9H11N2O12P2, charge -3, SMILES O=C1C=CN([C@@H]2O[C@H](COP(=O)([O-])OP(=O)([O-])[O-])[C@@H](O)[C@H]2O)C(=O)N1
- oleanolate-3-beta-D-glucuronoside-(3,1)-galactoside-(4,1)-glucoside (MNXM12516; metacycM:CPD-9469), C48H74O19, charge -2, SMILES CC1(C)CC[C@]2(C(=O)[O-])CC[C@]3(C)C(=CC[C@@H]4[C@@]5(C)CC[C@H](O[C@@H]6O[C@H](C(=O)[O-])[C@@H](O[C@@H]7O[C@H](CO)[C@@H](O)[C@H](O)[C@H]7O)[C@H](O[C@@H]7O[C@H](CO)[C@H](O)[C@H](O)[C@H]7O)[C@H]6O)C(C)(C)[C@@H]5CC[C@]43C)[C@@H]2C1
- H(+) (MNXM1; mnx:PROTON), H, charge 1, SMILES [H+]
- UDP-alpha-D-glucose (MNXM1364019; chebi:58885), C15H22N2O17P2, charge -2, SMILES O=C1C=CN([C@@H]2O[C@H](COP(=O)([O-])OP(=O)([O-])O[C@H]3O[C@H](CO)[C@@H](O)[C@H](O)[C@H]3O)[C@@H](O)[C@H]2O)C(=O)N1
- oleanolate 3-beta-D-glucuronoside-(3,1)-galactoside (MNXM8960; metacycM:CPD-9461), C42H64O14, charge -2, SMILES CC1(C)CC[C@]2(C(=O)[O-])CC[C@]3(C)C(=CC[C@@H]4[C@@]5(C)CC[C@H](O[C@@H]6O[C@H](C(=O)[O-])[C@@H](O)[C@H](O[C@@H]7O[C@H](CO)[C@H](O)[C@H](O)[C@H]7O)[C@H]6O)C(C)(C)[C@@H]5CC[C@]43C)[C@@H]2C1

The same reaction in each source database:
- MetaCyc: UDP-alpha-D-glucose + oleanolate 3-beta-D-glucuronoside-(3,1)-galactoside => H+ + oleanolate-3-beta-D-glucuronoside-(3,1)-galactoside-(4,1)-glucoside + UDP
- ModelSEED: oleanolate 3-beta-D-glucuronoside-(3,1)-galactoside + UDP-GLUCOSE = UDP + oleanolate-3-beta-D-glucuronoside-(3,1)-galactoside-(4,1)-glucoside
- ModelSEED: UDP-glucose + oleanolate 3-beta-D-glucuronoside-(3,1)-galactoside = UDP + oleanolate-3-beta-D-glucuronoside-(3,1)-galactoside-(4,1)-glucoside

Names: RXN-9008.c; RXN-9008.c.metaexp.CPD-12575
EC numbers: 2.4.1; 2.4.1.-
Source identifiers: MetaCyc RXN-9008, ModelSEED rxn25299, ModelSEED rxn37391
MetaNetX MNXR144100
